The mechanism by which nanoparticles treat breast cancer through induction of autophagy, ferroptosis, and copyloptosis
Nanoparticle-Induced Breast Cancer Cell Death: The Associated Mechanisms of Seven Major Cell Death Pathways in Preclinical Models and a Cross-Validation Model. Shirui Wang, et al. Cells. 2026 Apr;15(7). PMC13072101, F4

Schematic illustration of the mechanism by which nanoparticles treat breast cancer through induction of autophagy, ferroptosis, and copyloptosis. (a) Autophagy pathway: Nanoparticles can cause intracellular stress such as endoplasmic reticulum stress or mitochondrial damage, which in turn activates autophagy signaling. This pathway is initiated by ULK1 complex, Beclin-1 participates in the formation of autophagosomes, and through the key steps such as microtubule-associated protein 1 light chain 3 (LC3)-II lipidation, the damaged organelles are wrapped to form autophagosomes. Subsequently, autophagosomes fuse with lysosomes to form autolysosomes for degradation. Nanoparticle-induced excessive autophagy or disordered autophagic flow eventually leads to cell fate toward autophagy-dependent death. (b) Ferroptosis pathway: Iron ions (Fe3+) in autolysosomes produce ROS through Fenton reaction, which induces the peroxidation of polyunsaturated fatty acids (PUFA), leads to lipid peroxide (LPO) accumulation and membrane damage, and finally causes iron-dependent cell death. (c) Cuproptosis pathway: Nanoparticles interfere with the copper ion (Cu+) efflux protein adenosine triphosphatase copper transporting alpha (ATP7A), resulting in intracellular copper accumulation, inhibition of mitochondrial respiratory chain, proteotoxicity and abnormal mitochondrial fusion, thereby inducing copper-dependent cell death. Thin red arrows highlight the key underlying mechanisms and critical regulatory steps. Black arrows indicate biological processes. Red cross signs (×) designate inhibition, blockage, or pathway failure. Downward-pointing arrows indicating suppression or depletion, and upward-pointing arrows indicating up-regulation

Text mining of the figure suggests these Homo sapiens genes: ATG13, ATG101, LPO, HMGB1, ATP7A, LOX
